Organism: Homo sapiens

Receptors in cell-cell communication lists:
- NRP2 (Neuropilin-2): listed by Baccin 2019 (via LIANA), CellTalkDB, Cellinker (via LIANA), EMBRACE (via LIANA), LIANA consensus, LRdb, NicheNet v2, OmniPath ligrecextra, Ramilowski 2015, iTALK; literature supported; PMID 9856463
- VSIR (V-type immunoglobulin domain-containing suppressor of T-cell activation): listed by Cellinker (via LIANA), NicheNet v2

Ligand: SEMA4F
Protein name: Semaphorin-4F